The Extracellular Metal Oxido-Reductase (EMOR) Family (TC 5.B.5)
============================================================

Transporter Classification Database family. Class 5: Transmembrane Electron Carriers; subclass 5.B: Transmembrane 1-electron transfer carriers. Superfamily: Transmembrane One Electron Transfer Cytochrome (TM-Cyt) Superfamily. 6 transport systems.

5.B.5.1.1  The multihaem c-type cytochrome quinol:Fe3+ /Mn3 /4+ oxidoreductase, Cym/Mtr (Shi et al., 2007). MtrABC is composed of two decahaem cytochromes (MtrA & B) brought together inside a transmembrane β-porin (MtrC) to transport electrons across the outer membrane to mineral based electron acceptors (White et al. 2012). Conduction through MtrCAB directly to Fe(III) oxides occurs both in vitro in liposomes and in vivo, allowing anaerobic, solid-phase iron respiration (White et al. 2013). MtrC interacts with the surface of MtrAB, extending ∼70 Å from the membrane surface and allowing the terminal hemes to interact with both MtrAB and an extracellular acceptor. MtrA fully extends through the length of MtrB, with ∼30 Å being exposed into the periplasm. MtrCAB can reduce Fe(III) citrate with STC as an electron donor, disclosing a direct interaction between MtrCAB and STC (Edwards et al. 2018). MtrC, but not UndA (a paralog of MtrC of 843 aas; F8UWD6), appears to be the primary reductase of flavins to ensure fast indirect extracellular electron transfer (EET), which plays a crucial role in microbial fuel cell (MFC) electricity generation in Shewanella putrefaciens CN32 (Wu et al. 2018). The dimensions of MtrAB are approximately 105 x 60 x 35 Å and approximately 170 x 60 x 45 Å for MtrCAB. Their shapes suggest that MtrC interacts with the surface of MtrAB, extending approximately 70 Å from the membrane surface and allowing the terminal hemes to interact with both MtrAB and an extracellular acceptor. MtrA fully extends through the length of MtrB, with approximately 30 Å being exposed into the periplasm (Edwards et al. 2018). The multihaem proteins can act as transmembrane molecular electron conduits (Stikane et al. 2019). Thus, MtrCAB iss a lipid membrane-spanning building block for compartmentalized photocatalysis that mimics photosynthesis. The atomic structure of an outer membrane spanning protein complex, MtrAB, that is representative of a protein family known to transport electrons between the interior and exterior environments of phylogenetically and metabolically diverse microorganisms, has been solved. The structure is revealed as a naturally insulated biomolecular wire possessing a 10-heme cytochrome, MtrA, insulated from the membrane lipidic environment by embedding within a 26 strand beta-barrel formed by MtrB. MtrAB forms a connection with an extracellular 10-heme cytochrome, MtrC, which presents its hemes across a large surface area for electrical contact with extracellular redox partners, including transition metals and electrodes (Edwards et al. 2020). The MtrCAB protein complex plays a crucial role in exporting electrons through the outer membrane (OM) to external acceptors. This three protein complex contains 20 hemes. Optimal protein-protein interactions and, consequently, heme-heme interactions facilitate efficient electron transfer through the conduit of hemes (Mandal et al. 2025). The cytochrome MtrA remains mostly inside porin MtrB, and the MtrB barrel contains two calcium ions on its surface. The effect of porin-bound calcium ions on the heme-heme distances in the twenty-heme network has been examined. All-atom molecular dynamics simulations of MtrCAB, in the presence and absence of the MtrB-bound calcium ions was studied. The calcium ions bound to MtrB affect the interfacial heme-heme distance when all of the hemes are oxidized and impact one of the heme-heme distances in MtrC when all of the hemes are reduced. The absence of calcium ions increased the heme-heme distance, highlighting the crucial role of calcium ions in maintaining the heme network, which is essential for long-range charge transport (Mandal et al. 2025).
Example: Cym/Mtr of Shewanella oneidensis CymA (quinol dehydrogenase; 187 aas) (~34% identical to TorY; TC# 5.A.3.4.2) (Q8E8S0) MtrA (decaheme cytochrome c; 330 aas) (21% identical to the polyheme membrane associated cytochrome c; TC# 5.B.3.1.1) (Q8EG35) MtrB (outer membrane protein precursor with homology to parts of members of the AT family, TC# 1.B.12; 697 aas) (similar to PioB of the phototrophic iron (Fe2+) oxidoreductase oxidizing (Pio), CO2 reducing complex of Rhodopseudomonas palustris; TC# 5.B.5.2.1)) MtrC dodecaheme cytochrome c; 671 aas (Q8EG34) OmcA (decaheme cytochrome c; 735 aas; may be distantly related to cyt c3 of Geobacter sulfurreducens; TC# 5.B.3.1.1) (Q8EG33). [Bacteria]
Substrates: electron
Proteins: cymA (Q8E8S0) - Tetraheme c-type cytochrome CymA - Shewanella oneidensis (strain ATCC 700550 / JCM 31522 / CIP 106686 / LMG 19005 / NCIMB 14063 / MR-1) - 1 TMS; Q8EG33 - MtrC - Shewanella oneidensis - 1 TMS - Cell inner membrane / Multi-pass membrane protein; Q8EG34 - MtrB - Shewanella oneidensis - 1 TMS; Q8EG35 - MtrA - Shewanella oneidensis - 1 TMS - Cell inner membrane / Multi-pass membrane protein
Structures: 4LMH, 4LM8
PMIDs: 12368813
Pfam: PF03264

5.B.5.1.2  Four component transenvelope ferrous oxidase, CymA/MtoA/MtoB/MtoD (Beckwith et al. 2015). One of these constituents is Slit_2495, an NapC/NirT family protein called CymA or ImoA (Jain et al. 2022). It is in a porin-cytochrome complex (Jain et al. 2022) as indicated here.
Example: Ferrous oxidase of Sideroxydans lithotrophicus [Proteobacteria]
Substrates: electron
Proteins: D5CMP8 - Cytochrome c-type protein - Sideroxydans lithotrophicus (strain ES-1) - 1 TMS; D5CMP9 - Decaheme-associated outer membrane protein, MtrB/PioB family - Sideroxydans lithotrophicus (strain ES-1) - 1 TMS; D5CMQ0 - Decaheme c-type cytochrome, DmsE family - Sideroxydans lithotrophicus (strain ES-1) - 1 TMS; D5CN26 - Cytochrome c class I - Sideroxydans lithotrophicus (strain ES-1) - 1 TMS
Structures: 4XXL

5.B.5.1.3  Extracellular respiratory system with 3 cytochrome protein components, a periplasmic protein, MtrD, of 321 aas, a porin-type protein, MtrE, of 712 aas, and a surface decaheme cytochrome c component, MtrF, of 639 aas. Each protein has a single N-terminal targeting TMS. They function together in the reduction of extracellular iron and manganese oxides (Barrozo et al. 2018) using a cytoplasmic electron donor. These 3 proteins are parologous to MtrABC (TC# 5.B.5.1.1) and function in parallel, except that in contrast to MtrABC, no increase in mtrDEF gene expression is observed under O2‐limited conditions (Barchinger et al. 2016). This process is being exploited for the generation of renewable energy technologies incorporating microbial catalysts on electrode surfaces for fuel‐to‐electricity (microbial fuel cells) or electricity‐to‐fuel (microbial electrosynthesis) conversion (Rabaey and Rozendal 2010; Santoro et al. 2017).
Example: MtrF of Shewanella oneidensis
Substrates: electron
Proteins: Q8EG32 - Extracellular respiratory system surface decaheme cytochrome c component MtrF - Shewanella oneidensis (strain MR-1) - 1 TMS; Q8EG30 - Extracellular respiratory system periplasmic decaheme cytochrome c component MtrD - Shewanella oneidensis (strain MR-1) - 1 TMS; Q8EG31 - Extracellular respiratory sytem outer membrane component MtrE - Shewanella oneidensis (strain MR-1) - 1 TMS
Structures: 3PMQ

5.B.5.1.4  Surface localized decaheme cytochrome c lipoprotein of 759 aas.
Example: Lipoprotein of Shewanella oneidensis
Substrates: electron
Protein: Q8EGE5 - Surface localized decaheme cytochrome c lipoprotein - Shewanella oneidensis (strain MR-1)

5.B.5.1.5  Hydrazine dehydrogenase, Hdh, of 642 aas with 1 N-terminal TMS (Li et al. 2025).
Example: Hdh of Kuenenia stuttgartiensis
Substrates: hydroxylamine
Protein: kustc0694 (Q1PW30) - Hydrazine dehydrogenase - Kuenenia stuttgartiensis - 1 TMS - Anammoxosome

5.B.5.2.1  The secreted phototrophic iron (Fe2+) oxidase (CO2 reducing), PioABC (Jiao and Newman, 2007). Photoferrotrophy is a form of anoxygenic photosynthesis whereby bacteria utilize soluble or insoluble forms of ferrous iron as an electron donor to fix carbon dioxide using light energy. They can also use poised electrodes as their electron donor via phototrophic extracellular electron uptake (phototrophic EEU). Gupta et al. 2019 showed that the single periplasmic decaheme cytochrome c, PioA, and the outer membrane porin, PioB, form a complex allowing extracellular electron uptake across the outer membrane from both soluble iron and poised electrodes. They observed that PioA undergoes postsecretory proteolysis of its N terminus to produce a shorter heme-attached PioA (holo-PioAC, where PioAC represents the C terminus of PioA), which can exist both freely in the periplasm and in a complex with PioB. The extended N-terminal peptide controls heme attachment, and its processing is required to produce wild-type levels of the holo-PioAC and holo-PioACB complex. It is also conserved in PioA homologs from other phototrophs (Gupta et al. 2019).
Example: PioABC of Rhodopseudomonas palustris PioA (c-type cytochrome; like MtrA) (A1EBT2) PioB (outer membrane β-barrel protein; like MtrB) (A1EBT3) PioC (high potential iron sulfer protein, HiPIP similar to the Fe2+ oxidoreducatse (Iro) of Acidithiobacillus ferrooxidans) (A1EBT4) [Bacteria]
Substrates: electron
Proteins: A1EBT2 - PioA - Rhodopseudomonas palustris TIE-1 - 1 TMS; A1EBT3 - PioB - Rhodopseudomonas palustris TIE-1 - 1 TMS - Cell inner membrane / Multi-pass membrane protein; A1EBT4 - PioC - Rhodopseudomonas palustris TIE-1 - 1 TMS - Cell inner membrane / Multi-pass membrane protein
PMIDs: 17189359
Pfam: PF11854